# Transferred to 1.8.1.9
EC 1.6.4.5
Class: Oxidoreductases > Acting on NADH or NADPH > With a disulfide as acceptor (deleted sub-subclass)

Comment:
* Transferred entry: thioredoxin reductase (NADPH). Now EC 1.8.1.9, thioredoxin-disulfide reductase

History:
* EC 1.6.4.5 created 1972, deleted 2002
